Caron2010_mTORC1_UpstreamRegulators (BioModels MODEL1012220003)

Publication: PMID 21179025

Compartments: default (size 1); Cell (size 1); Endomembrane (size 1); Lysosome (size 1)

Species
- TSC1_TSC2 [Endomembrane]: symbol s14; complex; initial 0
- TSC1_TSC2 [Endomembrane]: symbol s7; complex; initial 0
- TSC1_TSC2 [Endomembrane]: symbol s17; complex; initial 0
- TSC1_TSC2 [Endomembrane]: symbol s36; complex; initial 0
- TSC1_TSC2 [Endomembrane]: symbol s4; complex; initial 0
- TSC1_TSC2 [Endomembrane]: symbol s31; complex; initial 0
- TSC1_TSC2 [Endomembrane]: symbol s39; complex; initial 0
- IRS-1 (phosphorylated) [Cell]: symbol s27; protein; initial 0
- IRS-1 (phosphorylated, phosphorylated, phosphorylated, phosphorylated) [Cell]: symbol s1; protein; initial 0
- sa11_degraded: symbol s3447; degraded; in Cell; initial 0
- PDK1 [Cell]: symbol s13; protein; initial 0
- PTEN: symbol s61; protein; in Cell; initial 0
- PI3,4,5-P_sub_3: symbol s60; simple molecule; in Cell; initial 0
- Wnt-Fz: symbol s3442; complex; in Cell; initial 0
- PI3K class I: symbol s21; complex; in Cell; initial 0
- PDK1_PIP_sub_3: symbol s63; complex; in Cell; initial 0
- TNFR-TNF_alpha: symbol s3445; complex; in Cell; initial 0
- AKT_PIP_sub_3 [Cell]: symbol s42; complex; initial 0
- SCLC7A5: symbol s71; protein; in Cell; initial 0
- Leucine: symbol s72; simple molecule; in default; initial 0
- Amino acids: symbol s73; phenotype; in default; initial 0
- WNT signaling: symbol s78; phenotype; in default; initial 0
- Growth factor: symbol s79; phenotype; in default; initial 0
- Inflammation: symbol s80; phenotype; in default; initial 0
- Low energy: symbol s81; phenotype; in Cell; initial 0
- Hypoxia: symbol s82; phenotype; in Cell; initial 0
- FKBP38: symbol s83; protein; in Cell; initial 0
- DEPTOR: symbol s455; protein; in Cell; initial 0
- PRAS40 [Cell]: symbol s30; protein; initial 0
- 14-3-3: symbol s138; protein; in Cell; initial 0
- LKBP1_MO25_STRAD: symbol s286; complex; in Cell; initial 0
- AMPK_AMP [Cell]: symbol s347; complex; initial 0
- mTORC1_DEPTOR [Cell]: symbol s461; complex; initial 0
- mTORC1_DEPTOR [Cell]: symbol s84; complex; initial 0
- mTORC1_FKBP38: symbol s399; complex; in Cell; initial 0
- PRAS40_14-3-3 [Cell]: symbol s66; complex; initial 0
- TSC2 (phosphorylated, phosphorylated, phosphorylated, phosphorylated): symbol s115; protein; in Cell; initial 0
- s16: symbol s117; degraded; in Cell; initial 0
- TSC2_14-3-3: symbol s141; complex; in Cell; initial 0
- GTP: symbol s191; simple molecule; in Cell; initial 0
- GDP: symbol s192; simple molecule; in Cell; initial 0
- PLD1: symbol s417; protein; in Cell; initial 0
- Rheb_GDP: symbol s401; complex; in Lysosome; initial 0
- Rheb_GTP: symbol s402; complex; in Lysosome; initial 0
- Calmodulin_Ca_sub_2+_hVps34: symbol s260; complex; in Lysosome; initial 0
- PLD1_Rheb-GTP: symbol s423; complex; in Lysosome; initial 0
- TK receptor_Insulin: symbol s125; complex; in Cell; initial 0
- TK receptor_Insulin_IRS-1: symbol s126; complex; in Cell; initial 0
- TK  receptor_Insulin_IRS-1_PI3K: symbol s128; complex; in Cell; initial 0
- GRB2, SOS_br_Ras, Raf, MEK: symbol s129; phenotype; in Cell; initial 0
- mTORC1 [Cell]: symbol s130; complex; initial 0
- mTORC1 [Cell]: symbol s135; complex; initial 0
- AMPK_AMP [Cell]: symbol s143; complex; initial 0
- s149: degraded; in Cell; initial 0
- mTORC1 [Cell]: symbol s155; complex; initial 0
- PRAS40 (phosphorylated, phosphorylated, phosphorylated) [Cell]: symbol s161; protein; initial 0
- PRAS40 (phosphorylated) [Cell]: symbol s162; protein; initial 0
- PRAS40_14-3-3 [Cell]: symbol s163; complex; initial 0
- ERK1/2 (phosphorylated, phosphorylated): symbol s10; protein; in Cell; initial 0
- IKK_beta (phosphorylated): symbol s12; protein; in Cell; initial 0
- PI4,5-P_sub_2: symbol s59; simple molecule; in Cell; initial 0
- AKT_PIP_sub_3 [Cell]: symbol s202; complex; initial 0
- PDK1 [Cell]: symbol s211; protein; initial 0
- RSK1/2 [Cell]: symbol s212; protein; initial 0
- RSK1/2 (phosphorylated, phosphorylated, phosphorylated) [Cell]: symbol s213; protein; initial 0
- RSK1/2 (phosphorylated, phosphorylated, phosphorylated, phosphorylated) [Cell]: symbol s214; protein; initial 0
- RSK1/2 (phosphorylated, phosphorylated, phosphorylated, phosphorylated, phosphorylated) [Cell]: symbol s215; protein; initial 0
- RSK1/2 (phosphorylated, phosphorylated, phosphorylated, phosphorylated, phosphorylated, phosphorylated) [Cell]: symbol s216; protein; initial 0
- mTORC1 [Cell]: symbol s3522; complex; initial 0
- mTOR [Cell]: symbol s3526; protein; initial 0
- mTOR (phosphorylated) [Cell]: symbol s3535; protein; initial 0
- mTOR (phosphorylated, phosphorylated) [Cell]: symbol s3537; protein; initial 0
- 14-3-3_Raptor: symbol s3538; complex; in Cell; initial 0
- Raptor [Cell]: symbol s3530; protein; initial 0. PMID: 12150926 PMID: 12150925 PMID: 12408816
- S6K1 (phosphorylated, phosphorylated, phosphorylated, phosphorylated, phosphorylated, phosphorylated, phosphorylated, phosphorylated) [Cell]: symbol s507; protein; initial 0
- mTORC1 [Cell]: symbol s3545; complex; initial 0
- Dsh: symbol s3550; protein; in Cell; initial 0
- AKT: symbol s47; protein; in Cell; initial 0
- mLST8: symbol s3533; protein; in Cell; initial 0. PMID: 12408816 PMID: 12718876
- REDD1 [Cell]: symbol s3534; protein; initial 0
- REDD1 (phosphorylated, phosphorylated, phosphorylated) [Cell]: symbol s3554; protein; initial 0
- REDD1 (phosphorylated, phosphorylated, phosphorylated, ubiquitinated) [Cell]: symbol s3555; protein; initial 0
- HIF_alpha: symbol s3556; protein; in Cell; initial 0
- 14-3-3_REDD1: symbol s3557; complex; in Cell; initial 0
- s3560: degraded; in Cell; initial 0
- GSK3_alpha_/_beta [Cell]: symbol s3563; protein; initial 0
- GSK3_alpha_/_beta (phosphorylated) [Cell]: symbol s3564; protein; initial 0
- PI3-P: symbol s3565; simple molecule; in Lysosome; initial 0
- PI: symbol s3566; simple molecule; in Lysosome; initial 0
- mTORC1_Rag_Rheb-GTP_PA: symbol s3569; complex; in Lysosome; initial 0
- mTORC1_Rag: symbol s3571; complex; in Lysosome; initial 0
- S6K1 (phosphorylated, phosphorylated, phosphorylated, phosphorylated, phosphorylated, phosphorylated) [Cell]: symbol s3568; protein; initial 0
- Protein synthesis: symbol s3574; phenotype; in Cell; initial 0
- S6K1 (phosphorylated, phosphorylated, phosphorylated, phosphorylated, phosphorylated, phosphorylated, phosphorylated) [Cell]: symbol s3575; protein; initial 0
- GEF: symbol s3584; unknown; in Lysosome; initial 0
- 5'cap-eIF4E-4EBP1 [Cell]: symbol s3594; complex; initial 0
- 5'cap-eIF4E-4EBP1 [Cell]: symbol s3607; complex; initial 0
- 5'cap-eIF4E-4EBP1 [Cell]: symbol s3608; complex; initial 0
- 4EBP-1 (phosphorylated, phosphorylated, phosphorylated, phosphorylated): symbol s3603; protein; in Cell; initial 0
- TSC1: symbol s114; protein; in Endomembrane; initial 0
- TSC1_TSC2 [Endomembrane]: symbol s3622; complex; initial 0
- CDK1: symbol s3625; protein; in Cell; initial 0
- Raptor (phosphorylated, phosphorylated, phosphorylated, phosphorylated) [Cell]: symbol s3629; protein; initial 0
- Raptor (phosphorylated) [Cell]: symbol s3543; protein; initial 0
- mTOR (phosphorylated, phosphorylated) [Cell]: symbol s3541; protein; initial 0
- AKT_PIP_sub_3 [Cell]: symbol s3630; complex; initial 0
- mTORC2: symbol s3639; complex; in Cell; initial 0
- Raptor (phosphorylated, phosphorylated) [Cell]: symbol s3544; protein; initial 0
- Rag_GTP: symbol s3659; complex; in Cell; initial 0

Reactions
1. re1: TSC1_TSC2 [Endomembrane] (s14) => TSC1_TSC2 [Endomembrane] (s7)
   catalyst: GSK3_alpha_/_beta [Cell]
2. re2: TSC1_TSC2 [Endomembrane] (s4) => TSC1_TSC2 [Endomembrane] (s31)
   catalyst: IKK_beta (phosphorylated)
3. re3: TSC1_TSC2 [Endomembrane] (s4) => TSC1_TSC2 [Endomembrane] (s36)
   catalyst: ERK1/2 (phosphorylated, phosphorylated)
4. re4: TSC1_TSC2 [Endomembrane] (s4) => TSC1_TSC2 [Endomembrane] (s39)
   catalyst: RSK1/2 (phosphorylated, phosphorylated, phosphorylated, phosphorylated, phosphorylated, phosphorylated) [Cell]
   PMID: 15342917 Cell line: HEK293
5. re5: TSC1_TSC2 [Endomembrane] (s4) => TSC1_TSC2 [Endomembrane] (s17)
   catalyst: AKT_PIP_sub_3 [Cell] (s3630)
6. re7: IRS-1 (phosphorylated) [Cell] => IRS-1 (phosphorylated, phosphorylated, phosphorylated, phosphorylated) [Cell]
   catalyst: S6K1 (phosphorylated, phosphorylated, phosphorylated, phosphorylated, phosphorylated, phosphorylated, phosphorylated, phosphorylated) [Cell]
   PMID: 15249583 PMID: 15306821 PMID: 11438661 PMID: 10847581
7. re9 (heterodimer association): IRS-1 (phosphorylated) [Cell] + PI3K class I => TK  receptor_Insulin_IRS-1_PI3K
   PMID: 11438661
8. re10: AKT_PIP_sub_3 [Cell] (s42) => AKT_PIP_sub_3 [Cell] (s202)
   modifier: PDK1_PIP_sub_3
   PMID: 9094314 PMID: 9228007 PMID: 15209375 PMID: 12167717 PMID: 8978681 PMID: 12086620
9. re11: IRS-1 (phosphorylated, phosphorylated, phosphorylated, phosphorylated) [Cell] => sa11_degraded
   PMID: 11438661 PMID: 18498745 PMID: 18539111 PMID: 12228220
10. re27: mTORC1_DEPTOR [Cell] (s461) => mTORC1_DEPTOR [Cell] (s84)
   PMID: 19446321
11. re28: AMPK_AMP [Cell] (s143) => AMPK_AMP [Cell] (s347)
   modifier: LKBP1_MO25_STRAD
   PMID: 16054041 PMID: 14511394 PMID: 14614828
12. re30 (heterodimer association): TSC2 (phosphorylated, phosphorylated, phosphorylated, phosphorylated) + 14-3-3 => TSC2_14-3-3
   PMID: 16636147 PMID: 18198340 In response to hypoxia, REDD1 is induced and binds 14-3-3, resulting in TSC2/14-3-3 dissociation, TSC1/2 activation, and mTORC1 inhibition.
13. re31: TSC2_14-3-3 => s16
   PMID: 12167664
14. re36: Rheb_GTP + GDP => Rheb_GDP + GTP
   catalyst: TSC1_TSC2 [Endomembrane] (s4)
   PMID: 14607085 PMID: 16244323
15. re37: Rheb_GDP => Rheb_GTP
   possible catalyst: GEF
16. re39 (heterodimer association): mTORC1_Rag + Rheb_GTP => mTORC1_Rag_Rheb-GTP_PA
   PMID: 15854902 PMID: 17991864
17. re41 (heterodimer association): TK receptor_Insulin + IRS-1 (phosphorylated) [Cell] => TK receptor_Insulin_IRS-1
18. re44 (known transition omitted): Low energy => LKBP1_MO25_STRAD
19. re45 (heterodimer association): mTORC1 [Cell] (s3545) + DEPTOR => mTORC1_DEPTOR [Cell] (s461)
20. re46 (heterodimer association): mTORC1 [Cell] (s3545) + FKBP38 => mTORC1_FKBP38
21. re47 (heterodimer association): mTORC1 [Cell] (s3545) + PRAS40 [Cell] => mTORC1 [Cell] (s130)
22. re49: mTORC1_DEPTOR [Cell] (s84) => s149
23. re50: mTORC1 [Cell] (s130) => mTORC1 [Cell] (s135)
   catalyst: mTORC1_Rag_Rheb-GTP_PA
24. re51: mTORC1 [Cell] (s130) => mTORC1 [Cell] (s155)
   catalyst: AKT_PIP_sub_3 [Cell] (s3630)
25. re54 (dissociation): mTORC1 [Cell] (s155) => mTORC1 [Cell] (s3522) + PRAS40 (phosphorylated) [Cell]
26. re55 (dissociation): mTORC1 [Cell] (s135) => mTORC1 [Cell] (s3522) + PRAS40 (phosphorylated, phosphorylated, phosphorylated) [Cell]
27. re56 (heterodimer association): PRAS40 (phosphorylated, phosphorylated, phosphorylated) [Cell] + 14-3-3 => PRAS40_14-3-3 [Cell] (s163)
28. re57 (heterodimer association): PRAS40 (phosphorylated) [Cell] + 14-3-3 => PRAS40_14-3-3 [Cell] (s66)
29. re58 (known transition omitted): GRB2, SOS_br_Ras, Raf, MEK => ERK1/2 (phosphorylated, phosphorylated) (active)
30. re59: RSK1/2 [Cell] => RSK1/2 (phosphorylated, phosphorylated, phosphorylated) [Cell]
   catalyst: ERK1/2 (phosphorylated, phosphorylated)
31. re60: RSK1/2 (phosphorylated, phosphorylated, phosphorylated) [Cell] => RSK1/2 (phosphorylated, phosphorylated, phosphorylated, phosphorylated) [Cell]
   catalyst: RSK1/2 (phosphorylated, phosphorylated, phosphorylated) [Cell]
32. re62: IKK_beta (phosphorylated) => IKK_beta (phosphorylated) (active)
   possible catalyst: TNFR-TNF_alpha
33. re63: Rag_GTP => Rag_GTP
   possible catalyst: Leucine
   PMID: 18497260 PMID: 18604198 PMID: 18929489
34. re64 (heterodimer association): mTORC1 [Cell] (s3545) + Rag_GTP => mTORC1_Rag
   possible catalyst: PI3-P
35. re65 (dissociation): TSC1_TSC2 [Endomembrane] (s39) => TSC2 (phosphorylated, phosphorylated, phosphorylated, phosphorylated) + TSC1
36. re66 (heterodimer association): PDK1 [Cell] (s13) + PI3,4,5-P_sub_3 => PDK1_PIP_sub_3
37. re67: PI4,5-P_sub_2 => PI3,4,5-P_sub_3
   modifier: TK  receptor_Insulin_IRS-1_PI3K
38. re68: PI3,4,5-P_sub_3 => PI4,5-P_sub_2
   catalyst: PTEN
39. re69 (heterodimer association): PI3,4,5-P_sub_3 + AKT => AKT_PIP_sub_3 [Cell] (s42)
40. re70: TSC1_TSC2 [Endomembrane] (s4) => TSC1_TSC2 [Endomembrane] (s14)
   modifier: AMPK_AMP [Cell] (s347)
41. re71: RSK1/2 (phosphorylated, phosphorylated, phosphorylated, phosphorylated) [Cell] => RSK1/2 (phosphorylated, phosphorylated, phosphorylated, phosphorylated, phosphorylated) [Cell] (active)
   catalyst: PDK1 [Cell] (s211)
42. re72: RSK1/2 (phosphorylated, phosphorylated, phosphorylated, phosphorylated, phosphorylated) [Cell] (active) => RSK1/2 (phosphorylated, phosphorylated, phosphorylated, phosphorylated, phosphorylated, phosphorylated) [Cell] (active)
   catalyst: RSK1/2 (phosphorylated, phosphorylated, phosphorylated, phosphorylated, phosphorylated) [Cell]
43. re73: mTOR [Cell] => mTOR (phosphorylated) [Cell]
   catalyst: Rheb_GTP
44. re74: mTOR (phosphorylated) [Cell] => mTOR (phosphorylated, phosphorylated) [Cell] (s3537)
   catalyst: mTOR (phosphorylated) [Cell]
45. re76: Raptor [Cell] => Raptor (phosphorylated) [Cell]
   catalyst: mTOR (phosphorylated, phosphorylated) [Cell] (s3537)
46. re77: Raptor [Cell] => Raptor (phosphorylated, phosphorylated) [Cell]
   modifier: AMPK_AMP [Cell] (s347)
47. re82: mTOR [Cell] => mTOR (phosphorylated, phosphorylated) [Cell] (s3541)
   catalyst: S6K1 (phosphorylated, phosphorylated, phosphorylated, phosphorylated, phosphorylated, phosphorylated, phosphorylated, phosphorylated) [Cell]
48. re84 (heterodimer association): mLST8 + Raptor (phosphorylated, phosphorylated, phosphorylated, phosphorylated) [Cell] => mTORC1 [Cell] (s3545)
49. re85 (heterodimer association): mTOR (phosphorylated, phosphorylated) [Cell] (s3537) + Raptor (phosphorylated, phosphorylated, phosphorylated, phosphorylated) [Cell] => mTORC1 [Cell] (s3545)
50. re86 (heterodimer association): Raptor (phosphorylated, phosphorylated) [Cell] + 14-3-3 => 14-3-3_Raptor
51. re87: GSK3_alpha_/_beta [Cell] (active) => GSK3_alpha_/_beta (phosphorylated) [Cell]
   catalysts: S6K1 (phosphorylated, phosphorylated, phosphorylated, phosphorylated, phosphorylated, phosphorylated, phosphorylated, phosphorylated) [Cell], RSK1/2 (phosphorylated, phosphorylated, phosphorylated, phosphorylated, phosphorylated, phosphorylated) [Cell], AKT_PIP_sub_3 [Cell] (s3630)
52. re88 (known transition omitted): Wnt-Fz => Dsh
53. re89 (known transition omitted): Dsh => GSK3_alpha_/_beta [Cell] (active)
54. re90: REDD1 [Cell] => REDD1 (phosphorylated, phosphorylated, phosphorylated) [Cell]
   catalyst: GSK3_alpha_/_beta [Cell]
55. re91: REDD1 (phosphorylated, phosphorylated, phosphorylated) [Cell] => REDD1 (phosphorylated, phosphorylated, phosphorylated, ubiquitinated) [Cell]
56. re92 (known transition omitted): HIF_alpha => REDD1 [Cell]
57. re93 (known transition omitted): Hypoxia => HIF_alpha
58. re94 (heterodimer association): REDD1 [Cell] + 14-3-3 => 14-3-3_REDD1
59. re95: REDD1 (phosphorylated, phosphorylated, phosphorylated, ubiquitinated) [Cell] => s3560
60. re96 (known transition omitted): Growth factor => TK receptor_Insulin
61. re97 (known transition omitted): Amino acids => Leucine
62. re98 (known transition omitted): WNT signaling => Wnt-Fz
63. re99 (known transition omitted): Inflammation => TNFR-TNF_alpha
64. re100: PI => PI3-P
   modifier: Calmodulin_Ca_sub_2+_hVps34
65. re101 (heterodimer association): Rheb_GTP + PLD1 => PLD1_Rheb-GTP
66. re103 (unknown transition): Leucine => Calmodulin_Ca_sub_2+_hVps34
67. re104: S6K1 (phosphorylated, phosphorylated, phosphorylated, phosphorylated, phosphorylated, phosphorylated, phosphorylated) [Cell] (active) => S6K1 (phosphorylated, phosphorylated, phosphorylated, phosphorylated, phosphorylated, phosphorylated, phosphorylated, phosphorylated) [Cell] (active)
   catalyst: PDK1 [Cell] (s211)
68. re106 (known transition omitted): PLD1_Rheb-GTP => mTORC1_Rag_Rheb-GTP_PA
69. re108 (known transition omitted): S6K1 (phosphorylated, phosphorylated, phosphorylated, phosphorylated, phosphorylated, phosphorylated, phosphorylated, phosphorylated) [Cell] (active) => Protein synthesis
70. re109: S6K1 (phosphorylated, phosphorylated, phosphorylated, phosphorylated, phosphorylated, phosphorylated) [Cell] (active) => S6K1 (phosphorylated, phosphorylated, phosphorylated, phosphorylated, phosphorylated, phosphorylated, phosphorylated) [Cell] (active)
   catalyst: mTORC1_Rag_Rheb-GTP_PA
71. re110 (known transition omitted): mTORC1_Rag_Rheb-GTP_PA => S6K1 (phosphorylated, phosphorylated, phosphorylated, phosphorylated, phosphorylated, phosphorylated) [Cell] (active)
72. re115 (known transition omitted): 5'cap-eIF4E-4EBP1 [Cell] (s3607) => Protein synthesis
73. re116: 5'cap-eIF4E-4EBP1 [Cell] (s3594) => 5'cap-eIF4E-4EBP1 [Cell] (s3608)
   catalyst: mTORC1_Rag_Rheb-GTP_PA
74. re117 (dissociation): 5'cap-eIF4E-4EBP1 [Cell] (s3608) => 4EBP-1 (phosphorylated, phosphorylated, phosphorylated, phosphorylated) + 5'cap-eIF4E-4EBP1 [Cell] (s3607)
75. re118: TSC1_TSC2 [Endomembrane] (s4) => TSC1_TSC2 [Endomembrane] (s3622)
   catalyst: CDK1
76. re120: Raptor (phosphorylated) [Cell] => Raptor (phosphorylated, phosphorylated, phosphorylated, phosphorylated) [Cell]
   catalyst: RSK1/2 (phosphorylated, phosphorylated, phosphorylated, phosphorylated, phosphorylated, phosphorylated) [Cell]
77. re121: AKT_PIP_sub_3 [Cell] (s202) => AKT_PIP_sub_3 [Cell] (s3630)
   catalyst: mTORC2